EC 3.4.22.24: cathepsin T (BRENDA)
Reaction: interconversion of the three forms of tyrosine aminotransferase, EC 2.6.1.5
Class: Hydrolases > Acting on peptide bonds (peptidases) > Cysteine endopeptidases

Protein:
- Rattus norvegicus [Hargrove 1982, Lenney 1982, Pitot 1987, Gohda 1980, Ruemenapf 2004]
- CCl4-treated rats; Rattus norvegicus [Gohda 1984]
- albino male Holtzman rats; Rattus norvegicus [Gohda 1981a, Gohda 1981b]

Natural substrates and products:
- Tyrosine aminotransferase + H2O -> ? (involved in generation of isozymic forms of tyrosine transferase); Rattus norvegicus [Pitot 1987]
- tyrosine aminotransferase + H2O -> truncated tyrosine aminotransferase + peptide (53 kDa substrate monomer, cleavage at the N-terminus of the protein, interconversion of the 3 different forms of the substrate enzyme without alteration of its enzymatic activity related to the substrate's short half-life in the cell; product: 49 kDa product monomer and 4.5 kDa N-terminal peptide); Rattus norvegicus [Ruemenapf 2004]

Substrates and products:
- Nalpha-benzoyl-(DL)-Arg-beta-naphthylamide; Rattus norvegicus [Pitot 1987]
- cytosolic or mitochondrial forms of aspartate aminotransferase; Rattus norvegicus [Hargrove 1982, Pitot 1987]
- little or no activity at 0øC with glucose 6-phosphate dehydrogenase, native ribonuclease A, native bovine serum albumin, cytochrome c or oxidized insulin B-chain; Rattus norvegicus [Gohda 1981b, Pitot 1987]
- no hydrolysis of synthetic low MW substrates for exopeptidases, e.g. Gly-(L)-Phe-beta-naphthylamide, L-Ser-(L)-Tyr-beta-naphthylamide, L-Leu-beta-naphthylamide, L-Arg-beta-naphthylamide, L-leucinamide, hippuryl-L-arginine, hippuryl-L-phenylalanine, N-benzoyl-L-tyrosine ethyl ester; Rattus norvegicus [Gohda 1981b]
- Acid-denatured hemoglobin + H2O -> ?; Rattus norvegicus [Gohda 1981a, Gohda 1981b, Pitot 1987]
- azocasein + H2O -> ?; Rattus norvegicus [Gohda 1981a, Gohda 1981b, Pitot 1987]
- azocasein + H2O -> ? (degradation); Rattus norvegicus [Ruemenapf 2004]
- Cbz-Phe-Arg-7-amido-4-methylcoumarin + H2O -> Cbz-Phe-Arg + 7-amino-4-methylcoumarin; Rattus norvegicus [Lenney 1982]
- Hemoglobin + H2O -> ? (denaturation); Rattus norvegicus [Ruemenapf 2004]
- Performic acid-oxidized ribonuclease A + H2O -> Hydrolyzed performic acid-oxidized ribonuclease A; Rattus norvegicus [Pitot 1987]
- Performic acid-oxidized ribonuclease A + H2O -> Hydrolyzed performic acid-oxidized ribonuclease A (even at 0øC; product: several fragments); Rattus norvegicus [Gohda 1981b]
- tyrosine aminotransferase + H2O -> truncated tyrosine aminotransferase + peptide (53 kDa substrate monomer, cleavage at the N-terminus of the protein, interconversion of the 3 different forms of the substrate enzyme without alteration of its enzymatic activity; product: 49 kDa product monomer and 4.5 kDa N-terminal peptide); Rattus norvegicus [Ruemenapf 2004]
- Tyrosine aminotransferase form I + H2O -> Tyrosine aminotransferase form II and III + acidic peptide of MW 4500 peptide; Rattus norvegicus [Gohda 1984]
- Tyrosine aminotransferase form I + H2O -> Tyrosine aminotransferase form II and III + acidic peptide of MW 4500 peptide (dimer of MW 52000 subunits; product: enzyme form II: dimer of MW 53000 + MW 49000, enzyme form III: dimer of MW 48000); Rattus norvegicus [Gohda 1981a]
- Tyrosine aminotransferase form I + H2O -> Tyrosine aminotransferase form II and III + acidic peptide of MW 4500 peptide (enzyme converses native larger subunit to smaller subunit); Rattus norvegicus [Pitot 1987]
- Tyrosine aminotransferase form I + H2O -> Tyrosine aminotransferase form II and III + acidic peptide of MW 4500 peptide (from rat liver cytosol; product: enzyme form II: dimer of MW 53000 + MW 49000, enzyme form III: dimer of MW 48000); Rattus norvegicus [Gohda 1981a]
- Tyrosine aminotransferase form I + H2O -> Tyrosine aminotransferase form II and III + acidic peptide of MW 4500 peptide (from rat liver cytosol; product: no release of amino acids, amino acid composition of acidic peptide); Rattus norvegicus [Hargrove 1982]
- Tyrosine aminotransferase form I + H2O -> Tyrosine aminotransferase form II and III + acidic peptide of MW 4500 peptide (i.e. L-tyrosine:2-oxoglutarate aminotransferase or EC 2.6.1.5; product: enzyme form II: dimer of MW 53000 + MW 49000, enzyme form III: dimer of MW 48000); Rattus norvegicus [Gohda 1981a]
- Tyrosine aminotransferase form I + H2O -> Tyrosine aminotransferase form II and III + acidic peptide of MW 4500 peptide (thereby generating multiple forms of tyrosine aminotransferase); Rattus norvegicus [Pitot 1987]
- Tyrosine aminotransferase form I + H2O -> Tyrosine aminotransferase form II and III + acidic peptide of MW 4500 peptide (thereby generating multiple forms of tyrosine aminotransferase; product: enzyme form II: dimer of MW 53000 + MW 49000, enzyme form III: dimer of MW 48000); Rattus norvegicus [Gohda 1981a]
- Tyrosine aminotransferase form I + H2O -> Tyrosine aminotransferase form II and III + acidic peptide of MW 4500 peptide (thereby generating multiple forms of tyrosine aminotransferase; product: enzyme form III: dimer of MW 49000); Rattus norvegicus [Gohda 1981b]
- Tyrosine aminotransferase form I + H2O -> Tyrosine aminotransferase form II and III + acidic peptide of MW 4500 peptide (thereby generating multiple forms of tyrosine aminotransferase; product: no release of amino acids, amino acid composition of acidic peptide); Rattus norvegicus [Hargrove 1982]

Activators (+):
- carbon tetrachloride induces the enzyme 7fold in the liver; Rattus norvegicus [Ruemenapf 2004]
- 2-mercaptoethanol (activation, 4 mM); Rattus norvegicus [Gohda 1981b]
- cysteine (activation, 4 mM); Rattus norvegicus [Gohda 1981b]
- DTT (activates); Rattus norvegicus [Ruemenapf 2004]
- DTT (activation, 2 mM); Rattus norvegicus [Gohda 1981b]
- EDTA (2 mM); Rattus norvegicus [Gohda 1981b]
- EDTA (activates); Rattus norvegicus [Ruemenapf 2004]
- EDTA (activation); Rattus norvegicus [Gohda 1981b, Pitot 1987]
- GSH (activation, 4 mM); Rattus norvegicus [Gohda 1981b]
- sulfhydryl compounds (activation); Rattus norvegicus [Gohda 1981a, Gohda 1981b, Pitot 1987]

Inhibitors (-):
- no inhibition by native ribonuclease A; Rattus norvegicus [Gohda 1981b]
- no inhibition by pepstatin A, soybean trypsin inhibitor; Rattus norvegicus [Pitot 1987]
- 4,4'-dipyridyl disulfide; Rattus norvegicus [Gohda 1981b]
- antipain; Rattus norvegicus [Gohda 1981b, Pitot 1987]
- iodoacetamide; Rattus norvegicus [Gohda 1981b, Pitot 1987]
- iodoacetate; Rattus norvegicus [Gohda 1981b, Pitot 1987]
- leupeptin; Rattus norvegicus [Gohda 1981b, Pitot 1987, Ruemenapf 2004]
- Low molecular weight thiol proteinase inhibitor fractions (of human or rat serum, human synovial fluid and cerebrospinal fluid, MW 17000); Rattus norvegicus [Lenney 1982]
- N-ethylmaleimide; Rattus norvegicus [Gohda 1981b, Pitot 1987]
- Oxidized ribonuclease A (tyrosine aminotransferase as substrate); Rattus norvegicus [Gohda 1981a, Gohda 1981b]
- PCMB; Rattus norvegicus [Gohda 1981b, Pitot 1987]
- PMSF; Rattus norvegicus [Gohda 1981b]
- PMSF (weak); Rattus norvegicus [Pitot 1987]
- tosyl-L-lysine chloromethyl ketone; Rattus norvegicus [Gohda 1981b, Pitot 1987]
- tosyl-Lys-methylchloride; Rattus norvegicus [Ruemenapf 2004]

Localisation:
- lysosome; Rattus norvegicus [Gohda 1981b, Pitot 1987, Ruemenapf 2004]
- soluble; Rattus norvegicus [Gohda 1981a]

Source tissue:
- tissue distribution, no activity in heart, skeletal muscle, brain and blood; Rattus norvegicus [Gohda 1981a]
- HTC cell; Rattus norvegicus [Pitot 1987]
- kidney; Rattus norvegicus [Gohda 1981a, Hargrove 1982, Lenney 1982, Pitot 1987]
- kidney (high activity); Rattus norvegicus [Ruemenapf 2004]
- liver; Rattus norvegicus [Gohda 1981a, Gohda 1981b, Pitot 1987, Gohda 1980, Ruemenapf 2004]
- liver (effect of hepatotoxins, e.g. thiolacetamide or dimethylnitrosamine and partial hepatectomy on cathepsin T activity in rat liver); Rattus norvegicus [Gohda 1984]
- lung; Rattus norvegicus [Gohda 1981a, Pitot 1987, Ruemenapf 2004]
- plasma; Rattus norvegicus [Lenney 1982]
- small intestine; Rattus norvegicus [Gohda 1981a, Pitot 1987, Ruemenapf 2004]
- spleen; Rattus norvegicus [Gohda 1981a, Pitot 1987, Ruemenapf 2004]

Post-translational modification:
- glycoprotein; Rattus norvegicus [Gohda 1981a]

Subunits:
- monomer (1 * 35000, liver); Rattus norvegicus [Pitot 1987]
- monomer (1 x 35000); Rattus norvegicus [Ruemenapf 2004]
- monomer (SDS-PAGE); Rattus norvegicus [Gohda 1981a, Pitot 1987]
- monomer (kidney); Rattus norvegicus [Gohda 1981a]

Molecular weight:
- 33500 Da (gel filtration); Rattus norvegicus [Gohda 1981a, Pitot 1987]
- 33500 Da (kidney); Rattus norvegicus [Gohda 1981a]
- 33500 Da (rat, liver); Rattus norvegicus [Gohda 1981a, Pitot 1987]
- 35000 Da (1 * 35000, liver); Rattus norvegicus [Pitot 1987]

pH optimum:
- 6.9 (0°C); Rattus norvegicus [Pitot 1987]
- 6.9 (at 0°C); Rattus norvegicus [Ruemenapf 2004]

pH range:
- 5-8 (active in this range, negligible below pH 5 and above pH 8); Rattus norvegicus [Pitot 1987]

Temperature optimum:
- assay at, tyrosine aminotransferase as substrate; Rattus norvegicus [Gohda 1981b, Gohda 1984]
- 37 °C (assay at, proteins as substrate); Rattus norvegicus [Gohda 1981b]

pH stability:
- 6.5 (15 min, 37°C, 50% loss of activity); Rattus norvegicus [Pitot 1987]
- 7 (above, 0°C, 1.25% glycerol, rapid loss of activity); Rattus norvegicus [Pitot 1987]
- 7.8 (20 min, 0°C, inactivation); Rattus norvegicus [Pitot 1987]

Thermal stability:
- 37 °C (15 min, pH 6.5, 50% loss of activity); Rattus norvegicus [Pitot 1987]

Storage:
- -70°C, in 50 mM sodium phosphate buffer, pH 6.5, 25 mM NaCl, 12.5% glycerol, 1 mM DTT, at least 2 months; Rattus norvegicus [Pitot 1987]
- 4°C, at somewhat higher ionic strength than 50 mM sodium phosphate, pH 6.5, 25 mM NaCl, 12.5% glycerol, 1 mM DTT, inactivation within 1 week; Rattus norvegicus [Pitot 1987]

Purification:
- kidney; Rattus norvegicus [Gohda 1981a, Pitot 1987]
- liver; Rattus norvegicus [Pitot 1987, Gohda 1980]
- native enzyme to homogeneity from liver; Rattus norvegicus [Ruemenapf 2004]

References:
[Gohda 1981a] Gohda, E.; Pitot, H.C. Purification and characterization of a new thiol proteinase from rat kidney (1981), Biochim. Biophys. Acta, 659, 114-122.
[Gohda 1981b] Gohda, E.; Pitot, H.C. A new thiol proteinase from rat liver (1981), J. Biol. Chem., 256, 2567-2572.
[Hargrove 1982] Hargrove, J.L.; Gohda, E.; Pitot, H.C.; Granner, D.K. Cathepsin T (convertase) generates the multiple forms of tyrosine aminotransferase by limited proteolysis (1982), Biochemistry, 21, 283-289.
[Lenney 1982] Lenney, J.F.; Liao, J.R.; Sugg, S.L.; Gopalakrishnan, V.; Wong, H.C.H.; Ouye, K.H.; Chan, P.W.H. Low molecular weight inhibitors of cathepsins B, H and T in human serum, synovial fluid and CSF (1982), Biochem. Biophys. Res. Commun., 108, 1581-1587.
[Gohda 1984] Gohda, E.; Nagahama, J.; Nakamura, O.; Tsubouchi, H.; Daikuhara, Y.; Pitot, H.C. Increased activities of liver cathepsins T and D in carbon tetrachloride-treated rats (1984), Biochim. Biophys. Acta, 802, 362-371.
[Pitot 1987] Pitot, H.C.; Gohda, E. Cathepsin T (1987), Methods Enzymol., 142, 279-289.
[Gohda 1980] Gohda, E.; Pitot, H.C. Purification and characterization of a factor catalyzing the conversion of the multiple forms of tyrosine aminotransferase from rat liver (1980), J. Biol. Chem., 255, 7371-7379.
[Ruemenapf 2004] Ruemenapf, T.; Thiel, H.J. 434. Cathepsin T (2004), Handbook of proteolytic enzymes (Barrett, A. J. , Rawlings, N. D. , Woessner, J. F. , eds. ) Academic Press, 2nd Ed., 1404.